Reaction: CoA (MNXM727276) + Carboxylate (MNXM739615) = Acyl-CoA (MNXM729259) + H2O (WATER)
Not balanced or not checked.
Compounds:
- CoA (MNXM727276; chebi:57287), C21H32N7O16P3S, charge -4, SMILES CC(C)(COP(=O)([O-])OP(=O)([O-])OC[C@H]1O[C@@H](N2C=NC3=C2N=CN=C3N)[C@H](O)[C@@H]1OP(=O)([O-])[O-])[C@@H](O)C(=O)NCCC(=O)NCCS
- Carboxylate (MNXM739615; keggC:C00060), CO2*, charge -1, SMILES [*]C(=O)[O-]
- Acyl-CoA (MNXM729259; keggC:C00040), C22H35N7O17P3S*, charge 0, SMILES [*]C(=O)SCCNC(=O)CCNC(=O)[C@H](O)C(C)(C)COP(=O)(O)OP(=O)(O)OC[C@H]1O[C@@H](N2C=NC3=C2N=CN=C3N)[C@H](O)[C@@H]1OP(=O)(O)O
- H2O (WATER; mnx:WATER), H2O, charge 0, SMILES [H]O[H]

The same reaction in each source database:
- KEGG: Acyl-CoA + H2O <=> CoA + Carboxylate

Names: acyl-CoA hydrolase; ADP-dependent short-chain-acyl-CoA hydrolase; ADP-dependent medium-chain-acyl-CoA hydrolase
EC numbers: 3.1.2.18 (ADP-dependent short-chain-acyl-CoA hydrolase); 3.1.2.19 (ADP-dependent medium-chain-acyl-CoA hydrolase); 3.1.2.20 (acyl-CoA hydrolase)
Source identifiers: KEGG R00383
MetaNetX MNXR146904
